# GPX1, glutathione peroxidase 1 (Homo sapiens)

Lipid-related gene in the LIPID MAPS Proteome Database (LMP006150). Gene ID 2876. UniProt P07203.

Synonyms: GPXD; GSHPX1
Alternate names: glutathione peroxidase 1; GPx-1; GSHPx-1; cellular glutathione peroxidase
Map Location: 3p21.3
EC Number: 1.11.1.9
Summary: This gene encodes a member of the glutathione peroxidase family. Glutathione peroxidase functions in the detoxification of hydrogen peroxide, and is one of the most important antioxidant enzymes in humans. This protein is one of only a few proteins known in higher vertebrates to contain selenocysteine, which occurs at the active site of glutathione peroxidase and is coded by UGA, that normally functions as a translation termination codon. In addition, this protein is characterized in a polyalanine sequence polymorphism in the N-terminal region, which includes three alleles with five, six or seven alanine (ALA) repeats in this sequence. The allele with five ALA repeats is significantly associated with breast cancer risk. Two alternatively spliced transcript variants encoding distinct isoforms have been found for this gene. [provided by RefSeq, Jul 2008]
Catalytic Activity: 2 glutathione + H(2)O(2) = glutathione disulfide + 2 H(2)O.
Function: Protects the hemoglobin in erythrocytes from oxidative breakdown.
Ptm: During periods of oxidative stress, Sec-49 may react with a superoxide radical, irreversibly lose hydroselenide and be converted to dehydroalanine.
Similarity: Belongs to the glutathione peroxidase family.
Subcellular Location: Cytoplasm.
Subunit: Homotetramer. Interacts with MIEN1.
KEGG pathways: Thyroid hormone synthesis
GO function: glutathione binding (IEA); glutathione peroxidase activity (IDA); phospholipid-hydroperoxide glutathione peroxidase activity (IEA); selenium binding (IEA); SH3 domain binding (IPI)
GO process: aging (IEA); angiogenesis involved in wound healing (IEA); arachidonic acid metabolic process (TAS); blood vessel endothelial cell migration (IEA); cell redox homeostasis (IDA); cellular response to oxidative stress (NAS); endothelial cell development (IEA); fat cell differentiation (IEA); glutathione metabolic process (IDA); heart contraction (IMP); hydrogen peroxide catabolic process (IDA); interaction with symbiont (IEA); intrinsic apoptotic signaling pathway in response to oxidative stress (IEA); lipoxygenase pathway (TAS); myoblast proliferation (IEA); negative regulation of apoptotic process (IEA); negative regulation of cysteine-type endopeptidase activity involved in apoptotic process (IMP); negative regulation of extrinsic apoptotic signaling pathway via death domain receptors (IMP); negative regulation of inflammatory response to antigenic stimulus (IEA); negative regulation of oxidative stress-induced intrinsic apoptotic signaling pathway (IEA); negative regulation of release of cytochrome c from mitochondria (IMP); nucleobase-containing small molecule metabolic process (TAS); positive regulation of fibril organization (ISS); positive regulation of protein kinase B signaling (IEA); protein oxidation (IEA); purine nucleobase metabolic process (TAS); purine nucleotide catabolic process (TAS); regulation of gene expression, epigenetic (IDA); regulation of mammary gland epithelial cell proliferation (IMP); regulation of neuron apoptotic process (IEA); regulation of proteasomal protein catabolic process (IDA); response to estradiol (IEA); response to folic acid (IEA); response to gamma radiation (IEA); response to glucose (IEA); response to hydrogen peroxide (IMP); response to lipid hydroperoxide (IEA); response to nicotine (IEA); response to selenium ion (IMP); response to symbiotic bacterium (IEA); response to toxic substance (IEA); response to xenobiotic stimulus (IEA); sensory perception of sound (IEA); skeletal muscle fiber development (IEA); skeletal muscle tissue regeneration (IEA); small molecule metabolic process (TAS); temperature homeostasis (IEA); triglyceride metabolic process (IEA); UV protection (IMP); vasodilation (IEA)
GO component: cytoplasm (IDA); cytosol (TAS); extracellular vesicular exosome (IDA); mitochondrial matrix (TAS); mitochondrion (IDA); nucleus (IEA)
Domains: Glutathione peroxidase; Glutathione peroxidase active site; Glutathione peroxidase conserved site; Thioredoxin-like fold